methanethiol oxidase
Rhea reaction RHEA:11812

Enzyme classification: EC 1.8.3.4, methanethiol oxidase
Equation: methanethiol + O2 + H2O = hydrogen sulfide + formaldehyde + H2O2 + H(+)
Participants:
- methanethiol: CHEBI:16007; formula CH4S, charge 0; SMILES CS
- O2 [dioxygen]: CHEBI:15379; formula O2, charge 0; SMILES O=O
- H2O [water]: CHEBI:15377; formula H2O, charge 0; SMILES O
- hydrogen sulfide [hydrosulfide]: CHEBI:29919; formula HS, charge -1; SMILES [SH-]
- formaldehyde: CHEBI:16842; formula CH2O, charge 0; SMILES C=O
- H2O2 [hydrogen peroxide]: CHEBI:16240; formula H2O2, charge 0; SMILES OO
- H(+) [hydron]: CHEBI:15378; formula H, charge 1; SMILES [H+]
Reaction SMILES (left to right): CS.O=O.[H]O[H]>>[H][S-].[H]C([H])=O.[H]OO[H].[H+]
Status: approved, chemically balanced.
Gene Ontology function: GO:0018549 methanethiol oxidase activity
Cross-references: MetaCyc METHANETHIOL-OXIDASE-RXN; KEGG R01851

Enzymes curated in Swiss-Prot (11 proteins, 10 organisms):
- Homo sapiens (Human): SELENBP1, Methanethiol oxidase (Q13228; experimental; PMID:29255262)
- Hyphomicrobium sp: mtoX, Methanethiol oxidase (A0A291P0C1; experimental; PMID:29064480)
- Mus musculus (Mouse): Selenbp1, Methanethiol oxidase (P17563; experimental; PMID:29255262)
- Ruegeria pomeroyi (strain ATCC 700808 / DSM 15171 / DSS-3) (Silicibacter pomeroyi): mtoX, Methanethiol oxidase (Q5LKW0; experimental; PMID:29064480)
- Bos taurus (Bovine): SELENBP1, Methanethiol oxidase (Q2KJ32; by similarity)
- Danio rerio (Zebrafish) (Brachydanio rerio): selenbp1, Methanethiol oxidase (Q6PHD9; by similarity)
- Pongo abelii (Sumatran orangutan) (Pongo pygmaeus abelii): SELENBP1, Methanethiol oxidase (Q5RF48; by similarity)
- Rattus norvegicus (Rat): Selenbp1, Methanethiol oxidase (Q8VIF7; by similarity)
- Xenopus laevis (African clawed frog): selenbp1-a, Methanethiol oxidase (Q52KZ7; by similarity); selenbp1-b, Methanethiol oxidase (Q6DCH7; by similarity)
- Xenopus tropicalis (Western clawed frog) (Silurana tropicalis): selenbp1, Methanethiol oxidase (Q569D5; by similarity)

Literature: PMID:29255262
